Curated chemical-gene interactions, Comparative Toxicogenomics Database
Organism: Homo sapiens

The compound results in increased expression of mRNA:
- TPH1 (PMID 36539404)

Interactions in context:
- the compound inhibits the reaction [IYD protein results in increased metabolism of Monoiodotyrosine] (PMID 33352258)

Effects on cell and tissue processes:
- [the compound results in increased serotonin secretion] which results in increased secretion of Serotonin, in Pancreas, Cell Line, Tumor (PMID 36539404)
- the compound inhibits the reaction [3'-O-(4-benzoyl)benzoyladenosine 5'-triphosphate results in increased vasoconstriction], in Saphenous Vein (PMID 25704409)

Compound: brilliant blue (MeSH C006796)
